Reaction: Phosphoenolpyruvate + H2O <-> Pyruvate + Phosphate (SABIO-RK)

Bos taurus: alkaline phosphatase (EC 3.1.3.1), ALPI (P19111). Source: Competition of several enzymes for a common substrate: a possible model of cellular events (PMID 5367801).
  - H2O + Phosphoenolpyruvate => Pyruvate + Phosphate; tissue intestinal mucosa; rate law Michaelis-Menten; pH 9.28, 30 °C; Km(Phosphoenolpyruvate) 0.00012 M, Vmax 0.007583 mol s^-1 g^-1
  - H2O + Phosphoenolpyruvate => Phosphate + Pyruvate; tissue intestinal mucosa; rate law Michaelis-Menten; pH 7.33, 30 °C; Km(Phosphoenolpyruvate) 8.1e-06 M, Vmax 0.001367 mol s^-1 g^-1
  - Phosphoenolpyruvate + H2O => Phosphate + Pyruvate; tissue intestinal mucosa; rate law Substrate inhibition; pH 7.33, 30 °C; Ki(Phosphoenolpyruvate) 6.7e-06 M
  - Phosphoenolpyruvate + H2O => Pyruvate + Phosphate; tissue intestinal mucosa; rate law Substrate inhibition; pH 9.28, 30 °C; Ki(Phosphoenolpyruvate) 4.2e-05 M
  - H2O + Phosphoenolpyruvate => Pyruvate + Phosphate; tissue intestinal mucosa; rate law Product inhibition; pH 9.28, 30 °C; Ki(Phosphate) 0.00065 M
  - Phosphoenolpyruvate + H2O => Phosphate + Pyruvate; tissue intestinal mucosa; rate law Product inhibition; pH 7.33, 30 °C; Ki(Phosphate) 2.6e-05 M
  - Phosphoenolpyruvate + H2O => Phosphate + Pyruvate; tissue intestine; rate law Michaelis-Menten; pH 7.6, 37 °C; concentration(unknown compound) 1.3e-05 mg/ml, Km(Phosphoenolpyruvate) 1e-05 M, Vmax 1.883e-13 mol/s
Homo sapiens: acid phosphatase (EC 3.1.3.2), ACP5 (P13686). Source: Purification and characterization of a tartrate-resistant acid phosphatase from human osteoclastomas (PMID 2775236).
  - H2O + Phosphoenolpyruvate => Phosphate + Pyruvate; tissue osteoclastoma cell; rate law Michaelis-Menten; pH 5.7, 25 °C; Km(Phosphoenolpyruvate) 0.000339 M, kcat 2 s^-1, kcat/Km(Phosphoenolpyruvate) 3 M^-1 s^-1, concentration(unknown compound) 0.00025 to 0.004 M, concentration(Phosphoenolpyruvate) 0.00025 to 0.004 M
Homo sapiens: N-acylneuraminate-9-phosphatase (EC 3.1.3.29), NANP (Q8TBE9). Source: Identification of the sequence encoding N-acetylneuraminate-9-phosphate phosphatase (PMID 16237198).
  - Phosphoenolpyruvate + H2O => Pyruvate + Phosphate
  values for wildtype polyHis tagged, pH 7.4, 37.0 °C: kcat/Km(Phosphoenolpyruvate) 1 M^-1 s^-1
Lupinus luteus: acid phosphatase (EC 3.1.3.2). Source: Purification and characterization of acid phosphatase from yellow lupin (Lupinus luteus) seeds (PMID 9300805).
  - Phosphoenolpyruvate + H2O => Pyruvate + Phosphate; tissue seed; rate law Michaelis-Menten; recombinant; pH 5.4, 30 °C; Vmax/Km(Phosphoenolpyruvate) 48.07 katal M^-1 g^-1, Vmax 0.04133 ± 0.002433 katal g^-1, Km(Phosphoenolpyruvate) 0.00086 ± 0.00013 M
Mus musculus: alkaline phosphatase (EC 3.1.3.1), Alpl (P09242). Source: Competition of several enzymes for a common substrate: a possible model of cellular events (PMID 5367801).
  - Phosphoenolpyruvate + H2O => Pyruvate + Phosphate; tissue melanoma cell; rate law Michaelis-Menten; pH 7.6, 30 °C; Km(Phosphoenolpyruvate) 2.2e-05 M, Vmax 3.333e-08 mol s^-1 g^-1
  - H2O + Phosphoenolpyruvate => Phosphate + Pyruvate; tissue melanoma cell; rate law Michaelis-Menten; pH 7.6, 30 °C; Km(Phosphoenolpyruvate) 3.2e-05 M, Vmax 3.333e-08 mol s^-1 g^-1
Musa acuminata: acid phosphatase (EC 3.1.3.2). Source: Purification and characterization of banana fruit acid phosphatase (PMID 11800388).
  - H2O + Phosphoenolpyruvate => Pyruvate + Phosphate; tissue fruit; rate law Michaelis-Menten; pH 5.8, 45 °C; Km(Phosphoenolpyruvate) 0.00128 M, Vmax 0.006767 katal g^-1, Vmax/Km(Phosphoenolpyruvate) 5.283 katal M^-1 g^-1, specific enz. activity 8.333e-08 to 3.333e-07 katal l^-1
  - Phosphoenolpyruvate + H2O => Pyruvate + Phosphate; tissue fruit; inhibited by Molybdate; rate law Competitive inhibition; pH 5.8, 25 °C; concentration(Phosphoenolpyruvate) 0.01 M, Ki(Molybdate) 8e-08 M
  - H2O + Phosphoenolpyruvate => Phosphate + Pyruvate; tissue fruit; rate law Competitive product inhibition; pH 5.8, 25 °C; concentration(Phosphoenolpyruvate) 0.01 M, Ki(Phosphate) 9.7e-05 M
  - H2O + Phosphoenolpyruvate => Phosphate + Pyruvate; tissue fruit; inhibited by F-; rate law Mixed inhibition; pH 5.8, 25 °C; concentration(Phosphoenolpyruvate) 0.01 M, Ki(F-) 0.0011 M, Ki(F-) 0.00053 M
  - Phosphoenolpyruvate + H2O => Phosphate + Pyruvate; tissue fruit; inhibited by myo-Inositol hexakisphosphate; rate law Competitive inhibition; pH 5.8, 25 °C; Ki(myo-Inositol hexakisphosphate) 0.00062 M, concentration(Phosphoenolpyruvate) 0.01 M
  - H2O + Phosphoenolpyruvate => Pyruvate + Phosphate; tissue fruit; inhibited by F-; concentration(Phosphoenolpyruvate) 0.002 M, IC50(Fluoride) 0.0033 M
  - H2O + Phosphoenolpyruvate => Pyruvate + Phosphate; tissue fruit; inhibited by myo-Inositol hexakisphosphate; concentration(Phosphoenolpyruvate) 0.002 M, IC50(Phytate) 0.0022 M
  - Phosphoenolpyruvate + H2O => Phosphate + Pyruvate; tissue fruit; concentration(Phosphoenolpyruvate) 0.002 M, IC50(Phosphate) 0.00042 M
  - Phosphoenolpyruvate + H2O => Pyruvate + Phosphate; tissue fruit; inhibited by Molybdate; concentration(Phosphoenolpyruvate) 0.002 M, IC50(Molybdate) 3e-07 M
  - H2O + Phosphoenolpyruvate => Phosphate + Pyruvate; tissue fruit; inhibited by Zn2+; concentration(Phosphoenolpyruvate) 0.002 M, IC50(Zn2+) 0.00039 M
  - Phosphoenolpyruvate + H2O => Phosphate + Pyruvate; tissue fruit; inhibited by Cu2+; concentration(Phosphoenolpyruvate) 0.002 M, IC50(Cu2+) 0.00098 M
  - Phosphoenolpyruvate + H2O => Pyruvate + Phosphate; tissue fruit; inhibited by Co2+; concentration(Phosphoenolpyruvate) 0.002 M, IC50(Co2+) 0.0041 M
  - H2O + Phosphoenolpyruvate => Phosphate + Pyruvate; tissue fruit; inhibited by Vanadate; IC50(Vanadate) 1.8e-06 M, concentration(Phosphoenolpyruvate) 0.002 M
  - H2O + Phosphoenolpyruvate => Pyruvate + Phosphate; tissue fruit; inhibited by Arsenate; IC50(Arsenate) 3.2e-05 M, concentration(Phosphoenolpyruvate) 0.002 M
  - Phosphoenolpyruvate + H2O => Phosphate + Pyruvate; tissue fruit; activated by Mn2+; concentration(Mn2+) 0.005 M, EC50(Mn2+) 0.00057 M
  - Phosphoenolpyruvate + H2O => Phosphate + Pyruvate; tissue fruit; activated by Mg2+; concentration(Mg2+) 0.005 M, EC50(Mg2+) 0.00084 M
Rattus norvegicus: alkaline phosphatase (EC 3.1.3.1), Alpl (P08289). Source: Competition of several enzymes for a common substrate: a possible model of cellular events (PMID 5367801).
  - Phosphoenolpyruvate + H2O => Pyruvate + Phosphate; tissue kidney; rate law Michaelis-Menten; pH 7.6, 30 °C; Km(Phosphoenolpyruvate) 9.5e-05 M, Vmax 1.667e-07 mol s^-1 g^-1
  - H2O + Phosphoenolpyruvate => Pyruvate + Phosphate; tissue kidney; rate law Michaelis-Menten; pH 7.6, 30 °C; Km(Phosphoenolpyruvate) 5.6e-05 M, Vmax 3.667e-07 mol s^-1 g^-1
Rattus norvegicus: alkaline phosphatase (EC 3.1.3.1), Alpi (P15693), P51740. Source: Competition of several enzymes for a common substrate: a possible model of cellular events (PMID 5367801).
  - H2O + Phosphoenolpyruvate => Pyruvate + Phosphate; tissue intestine; rate law Michaelis-Menten; pH 7.6, 30 °C; Vmax 2.667e-07 mol s^-1 g^-1, Km(Phosphoenolpyruvate) 7.7e-05 M
  - H2O + Phosphoenolpyruvate => Pyruvate + Phosphate; tissue intestine; rate law Michaelis-Menten; pH 7.6, 30 °C; Km(Phosphoenolpyruvate) 1.7e-05 M, Vmax 2.833e-06 mol s^-1 g^-1
Solanum lycopersicum: acid phosphatase (EC 3.1.3.2), P83379. Source: Purification and characterization of two secreted purple acid phosphatase isozymes from phosphate-starved tomato (Lycopersicon esculentum) cell cultures (PMID 12473124).
  - Phosphoenolpyruvate + H2O => Pyruvate + Phosphate; rate law Michaelis-Menten; pH 5.3, 40 °C; specific enz. activity 4.167e-07 to 4.167e-06 katal l^-1, Km(Phosphoenolpyruvate) 0.0014 M, Vmax/Km(Phosphoenolpyruvate) 4.567 katal M^-1 g^-1, Vmax 0.0064 katal g^-1, concentration(Phosphoenolpyruvate) 0 to 0.005 M
  - H2O + Phosphoenolpyruvate => Pyruvate + Phosphate; inhibited by Molybdate; rate law Competitive inhibition; pH 5.3, 25 °C; concentration(Phosphoenolpyruvate) 0.01 M, IC50(Molybdate) 1.5e-06 M, Ki(Molybdate) 2e-07 M
  - Phosphoenolpyruvate + H2O => Phosphate + Pyruvate; inhibited by F-; rate law Mixed inhibition; pH 5.3, 25 °C; Ki(F-) 0.0016 M, concentration(Phosphoenolpyruvate) 0.01 M, IC50(F-) 0.00055 M, Ki(F-) 0.00048 M
  - H2O + Phosphoenolpyruvate => Pyruvate + Phosphate; rate law Competitive product inhibition; pH 5.3, 25 °C; IC50(Phosphate) 0.0037 M, Ki(Phosphate) 0.0012 M, concentration(Phosphoenolpyruvate) 0.01 M
Solanum lycopersicum: acid phosphatase (EC 3.1.3.2), P83380. Source: Purification and characterization of two secreted purple acid phosphatase isozymes from phosphate-starved tomato (Lycopersicon esculentum) cell cultures (PMID 12473124).
  - Phosphoenolpyruvate + H2O => Phosphate + Pyruvate; rate law Michaelis-Menten; pH 5.3, 40 °C; Vmax 0.004017 katal g^-1, Vmax/Km(Phosphoenolpyruvate) 1.917 katal M^-1 g^-1, Km(Phosphoenolpyruvate) 0.0021 M, specific enz. activity 4.167e-07 to 4.167e-06 katal l^-1, concentration(Phosphoenolpyruvate) 0 to 0.005 M
  - Phosphoenolpyruvate + H2O => Pyruvate + Phosphate; inhibited by Molybdate; rate law Competitive inhibition; pH 5.3, 25 °C; concentration(Phosphoenolpyruvate) 0.01 M, Ki(Molybdate) 2e-07 M, IC50(Molybdate) 2.8e-06 M
  - Phosphoenolpyruvate + H2O => Pyruvate + Phosphate; inhibited by F-; rate law Mixed inhibition; pH 5.3, 25 °C; IC50(F-) 0.0022 M, concentration(Phosphoenolpyruvate) 0.01 M, Ki(F-) 0.00095 M, Ki(F-) 0.0034 M
  - Phosphoenolpyruvate + H2O => Pyruvate + Phosphate; rate law Mixed inhibition; pH 5.3, 25 °C; concentration(Phosphoenolpyruvate) 0.01 M, Ki(Phosphate) 0.0013 M, Ki(Phosphate) 0.0021 M, IC50(Phosphate) 0.0045 M
Variovorax sp.: phosphonopyruvate hydrolase (EC 3.11.1.3).
  - H2O + Phosphoenolpyruvate => Phosphate + Pyruvate; rate law Michaelis-Menten; recombinant; pH 7.5, 25 °C; concentration(Phosphoenolpyruvate) 0 to 0.005 M, Km(Phosphoenolpyruvate) 0.002 ± 0.0001 M, kcat 0.0002 s^-1, concentration(Mg2+) 0.005 M, concentration(unknown compound) 3.54e-05 M